A biochemical reaction

[Equation]
UDP-L-arabinose + Indole-3-acetyl-myo-inositol <=> UDP + Indol-3-ylacetyl-myo-inositol L-arabinoside

[Compounds]
* UDP (C00015, C9H14N2O12P2)
* UDP-L-arabinose (C00935, C14H22N2O16P2)
* Indole-3-acetyl-myo-inositol (C03868, C16H19NO7)
* Indol-3-ylacetyl-myo-inositol L-arabinoside (C04611, C21H27NO11)

[Substrate-product pairs]
* UDP / UDP-L-arabinose (RC00005)
* Indole-3-acetyl-myo-inositol / Indol-3-ylacetyl-myo-inositol L-arabinoside (RC00049)

Name of this reaction: UDP-L-arabinose:indol-3-ylacetyl-myo-inositol L-arabinosyltransferase
KEGG reaction R04335

[Enzymes]
* indolylacetylinositol arabinosyltransferase (EC 2.4.2.34)

[Cross-references]
* RHEA: 19508
